Amyl Nitrite Drug Metabolism (SMP0130691, PW132359)

Organism: Homo sapiens
Category: Metabolite Pathway / Metabolic

Proteins:
Solute carrier organic anion transporter family member 1B1 (SLCO1B1, Q9Y6L6)

Compounds and other labels in the diagram:
Amyl Nitrite; Liver

Description:
Amyl Nitrite is a drug that is not metabolized by the human body as determined by current research and biotransformer analysis. Amyl Nitrite passes through the liver and is then excreted from the body mainly through the kidney.

References:
PMID 29126136, PMID 10358072, PMID 10601278, PMID 10644574